# Tifluadom (INN)
KEGG drug D02694

[Properties]
* Formula: C22H20FN3OS
* Exact mass: 393.1311
* Mol weight: 393.48

[Efficacy]
* Analgesic

[Comment]
* Same as: C11797

[Cross-references]
* CAS: 83386-35-0
* PubChem: 17396862
* ChEBI: 9591
* LigandBox: D02694
* NIKKAJI: J33.075B
